Pathway figure: Assessment of tantalum nanoparticle-induced MC3T3-E1 proliferation and underlying mechanisms
Paper: Assessment of tantalum nanoparticle-induced MC3T3-E1 proliferation and underlying mechanisms. Chengrong Kang, et al. J Mater Sci Mater Med. 2021;32(11):133. PMC8542006, F6
Possible Homo sapiens genes, matched automatically to the figure's text: PIK3CA, PIK3CB, PIK3CD, PIK3CG, PIK3R3, PIK3R4, PIK3R5, PIK3R6, PIK3R1, PIK3R2, AKT1, AKT2, AKT3, MTOR

Caption: Schematic diagram of the Ta-NPs induced effects on MC3T3-E1. Note: Ta-NPs are endocytosed and activated the mTOR signaling pathway to induce apoptosis, regulate autophagy, cell cycle, and cell proliferation. Ta-NPs Tantalum nanoparticles
